Reaction: Phytoene <-> Hydrogen + zeta-Carotene (SABIO-RK)

Synechococcus sp.: 15-cis-phytoene desaturase (EC 1.3.5.5), pds (P26294). Source: Phytoene desaturase: heterologous expression in an active state, purification, and biochemical properties (PMID 9226712).
  Phytoene => zeta-Carotene + Hydrogen; cofactor NADP+; rate law Michaelis-Menten; recombinant; pH 8, 37 °C; concentration(unknown compound) 0.02 mg/ml, concentration(NADP+) 0.001 M, Km(Phytoene) 3.5e-06 M
  Phytoene => Hydrogen + zeta-Carotene; cofactor NADP+; rate law Michaelis-Menten; recombinant; pH 8, 37 °C; concentration(unknown compound) 0.02 mg/ml, Km(NADP+) 0.0143 M